One subsystem of iHN637, a genome-scale metabolic model of Clostridium ljungdahlii DSM 13528: 2 reactions and 1 gene.

reaction | equation | compartment | EC | gene rule | PMID
Fatty acid  CoA ligase  hexadecanoate | ATP + CoA + Hexadecanoate (n-C16:0) <-> AMP + Palmitoyl-CoA (n-C16:0CoA) + Diphosphate | cytosol | 6.2.1.3 | CLJU_RS19395 | -
Fatty acid  CoA ligase  octadecanoate | ATP + CoA + Octadecanoate (n-C18:0) <-> AMP + Diphosphate + Stearoyl-CoA (n-C18:0CoA) | cytosol | 6.2.1.3 | CLJU_RS19395 | -

Subsystem: Fatty Acid Metabolism